Ortholog: xyloglucan-specific exo-beta-1,4-glucanase
KEGG ortholog K18578
Symbol: CEL74A
EC: 3.2.1.155

## Functional classification
  KEGG Orthology (KO) > Not Included in Pathway or Brite > Unclassified: metabolism > Enzymes with EC numbers
  Enzymes > 3. Hydrolases > 3.2  Glycosylases > 3.2.1  Glycosidases, i.e. enzymes that hydrolyse O- and S-glycosyl compounds > 3.2.1.155  xyloglucan-specific endo-processive beta-1,4-glucanase

## Cross-references
  GO: 0033950
  CAZy: CBM1 GH74

## References
  Grishutin SG et al. Specific xyloglucanases as a new class of polysaccharide-degrading enzymes. Biochim Biophys Acta 1674:268-81 (2004) doi:10.1016/j.bbagen.2004.07.001
